Organism: Homo sapiens
Modification: phosphorylation

Substrates and sites (the sources may list a subunit or partner of the modifying enzyme):
1. AGO2: Ser824 [PhosphoSite, SIGNOR; PMID 28114302]; Ser828 [PhosphoSite, SIGNOR; PMID 28114302]; Thr830 [PhosphoSite, SIGNOR; PMID 28114302]; Ser831 [PhosphoSite, SIGNOR; PMID 28114302]; Ser834 [PhosphoSite, SIGNOR; PMID 28114302]
2. AHCYL1: Ser77 [SIGNOR; PMID 17635105]
3. APC: Ser1279 [KEA; PMID 11487578]; Ser1392 [KEA; PMID 11487578]; Ser1504 [HPRD, PhosphoSite]; Ser1505 [HPRD, PhosphoSite]; Ser1507 [HPRD, PhosphoSite]; Ser1510 [HPRD, PhosphoSite]
4. AQP2: Ser256 [PhosphoSite]
5. ATF1: Ser36 [HPRD, PhosphoSite, phosphoELM]; Ser41 [PhosphoSite]; Ser47 [HPRD, PhosphoSite]; Ser50 [PhosphoSite]; Ser51 [PhosphoSite]
6. ATM: Ser1270 [SIGNOR; PMID 37075701]
7. AXIN1: Ser75 [SIGNOR; PMID 17318175]; Ser77 [SIGNOR; PMID 17318175]; Ser469 [SIGNOR; PMID 17318175]
8. BACE1: Ser429 [KEA; PMID 11278841, 11860271]; Ser454 [KEA; PMID 11278841, 11860271]; Ser473 [KEA; PMID 11278841, 11860271]; Ser498 [HPRD, KEA, PhosphoSite, phosphoELM; PMID 11278841, 11860271]
9. BHLHE40: Ser243 [PhosphoSite, SIGNOR; PMID 25202122]
10. BID: Thr59 [HPRD, KEA, SIGNOR, Sparser; PMID 11583622, 19737514]; Ser64 [HPRD, KEA, SIGNOR, Sparser; PMID 11583622, 19737514]; Thr105 [HPRD, KEA, PhosphoSite, phosphoELM; PMID 11583622]; Ser110 [HPRD, KEA, phosphoELM; PMID 11583622]
11. BLK: Tyr501 [KEA; PMID 9636152]
12. CARD11: Ser615 [PhosphoSite]
13. CBX4: Thr437 [PhosphoSite, REACH, SIGNOR, Sparser; PMID 32111827]
14. CDC25A: Ser79 [PhosphoSite, SIGNOR, Sparser, phosphoELM; PMID 20348946, 29793495]; Ser82 [PhosphoSite, RLIMS-P, SIGNOR, Sparser, phosphoELM; PMID 20348946, 29725502, 29793495]
15. CDH1: Ser844 [PhosphoSite, SIGNOR, phosphoELM; PMID 17353278]
16. CDK5: Ser159 [HPRD, KEA, PhosphoSite, SIGNOR, phosphoELM; PMID 10500146]
17. CREB1: Ser108 [PhosphoSite]; Ser111 [HPRD, PhosphoSite, phosphoELM]; Ser114 [PhosphoSite]; Ser142 [PhosphoSite]; Ser156 [PhosphoSite]
18. CREM: Ser11 [HPRD, KEA; PMID 8404858]; Ser36 [HPRD, KEA; PMID 8404858]; Ser50 [HPRD, KEA; PMID 8404858]; Ser55 [KEA; PMID 8404858]; Ser66 [HPRD, KEA; PMID 8404858]; Ser80 [KEA; PMID 8404858]; Ser94 [KEA; PMID 8404858]; Ser110 [HPRD, KEA; PMID 8404858]
19. CSNK1E: Ser323 [KEA; PMID 10542239]; Thr325 [KEA; PMID 10542239]; Thr334 [KEA; PMID 10542239]; Thr337 [KEA; PMID 10542239]; Ser368 [KEA; PMID 10542239]; Ser405 [KEA; PMID 10542239]; Thr407 [KEA; PMID 10542239]; Ser408 [KEA; PMID 10542239]
20. CTNNB1: Ser45 [HPRD, KEA, NCI-PID, PhosphoSite, REACH, RLIMS-P, SIGNOR, Sparser, phosphoELM; PMID 11955436, 12000790, 11818547, 12114015, 10023673, 10488109, 14966280, 19623618, 19711366, 20419129, 20561505, 20699366, 22025562, 22682247, 23076981, 23531534, 23687614, 23690993, 23744610, 23778311, 24038789, 24594309, 24648413, 24904820, 25500543, 25546293, 26189775, 26604501, 26862734, 27488834, 27672271, 27768599, 28430641, 29495399, 29793495, 30038030, 30146162, 31147959, 31547062, 31656861, 32041324, 32111827, 32659938, 32695004, 32824859, 33361109, 33619734, 33839689, 9312064, 9482734]
21. CTNND1: Ser268 [PhosphoSite, Sparser; PMID 24412065, 31557964]; Ser269 [PhosphoSite, SIGNOR, Sparser; PMID 24412065, 31557964]
22. CTPS2: Ser568 [HPRD, PhosphoSite, SIGNOR, phosphoELM; PMID 20739275]
23. DEPTOR: Thr149 [PhosphoSite]; Ser263 [PhosphoSite]; Ser286 [PhosphoSite, SIGNOR; PMID 22017877]; Ser287 [PhosphoSite, SIGNOR; PMID 22017877]; Ser291 [PhosphoSite, SIGNOR; PMID 22017877]
24. ECE1: Ser34 [HPRD, PhosphoSite, phosphoELM]; Ser36 [HPRD, PhosphoSite, phosphoELM]
25. EIF2B5: Ser51 [HPRD, KEA; PMID 11500362]; Ser466 [HPRD, KEA, PhosphoSite, SIGNOR, phosphoELM; PMID 11500362]; Ser469 [HPRD, KEA, PhosphoSite, SIGNOR, phosphoELM; PMID 11500362]
26. EIF6: Ser174 [PhosphoSite]; Ser175 [HPRD, PhosphoSite]
27. FADD: Ser194 [HPRD, KEA, PhosphoSite, REACH, SIGNOR, Sparser, phosphoELM; PMID 10640736, 11034606, 19413330, 19664995, 20068231, 20230923, 15001534, 16061179, 20420860, 24904820, 29793495]
28. FOXG1: Ser19 [PhosphoSite, SIGNOR; PMID 17435750]
29. FOXO1: Ser322 [HPRD, KEA, NCI-PID, PhosphoSite, phosphoELM; PMID 11311120, 11980723]; Ser325 [HPRD, KEA, NCI-PID, PhosphoSite, phosphoELM; PMID 11980723]
30. FOXO3: Ser318 [SIGNOR; PMID 20110348]; Ser321 [SIGNOR; PMID 20110348]
31. FOXO4: Ser265 [PhosphoSite, SIGNOR, Sparser; PMID 28945225]; Ser268 [PhosphoSite, SIGNOR, Sparser; PMID 28945225]
32. GJA1: Ser325 [PhosphoSite]; Ser328 [PhosphoSite]; Ser330 [PhosphoSite]
33. HDAC1: Ser421 [KEA; PMID 11602581]
34. HNRNPC: Ser240 [HPRD, KEA; PMID 15687492, 17287340, 18452278, 18669648, 18691976, 19651622, 19664995, 20058876, 20068231, 20166139, 12564933, 17081983]; Ser247 [KEA; PMID 12564933, 15302935, 15687492, 17081983]; Ser253 [HPRD, KEA, PhosphoNetworks, PhosphoSite, SIGNOR, phosphoELM; PMID 15687492, 17287340, 18452278, 18669648, 18691976, 19651622, 19664995, 20058876, 20068231, 20166139, 12564933, 17081983]; Ser260 [HPRD, KEA, PhosphoSite, SIGNOR, phosphoELM; PMID 12564933, 15302935, 15687492, 17081983]; Ser299 [HPRD, KEA, PhosphoNetworks, PhosphoSite, SIGNOR, phosphoELM; PMID 12564933, 15302935, 15687492, 17081983]
35. HSP90AA1: Thr725 [PhosphoSite]; Ser726 [PhosphoSite]
36. HSP90AB1: Ser718 [PhosphoSite]
37. HSP90B1: Ser347 [PhosphoSite]
38. HSPA1A: Thr636 [PhosphoSite]
39. IFNAR1: Ser535 [HPRD, PhosphoSite, Sparser, phosphoELM; PMID 29793495]
40. IRS1: Tyr46 [KEA; PMID 15592455]
41. JADE1: Ser18 [PhosphoSite, SIGNOR; PMID 25100726]; Ser20 [PhosphoSite, SIGNOR; PMID 25100726]
42. KCNIP3: Ser63 [KEA, PhosphoSite, phosphoELM; PMID 12837631]
43. KDM1A: Ser687 [PhosphoSite, RLIMS-P, Sparser; PMID 27501329]
44. LGALS3: Ser6 [HPRD, KEA, PhosphoSite, SIGNOR, phosphoELM; PMID 10961987, 8253806, 15121858]; Ser12 [HPRD, KEA, PhosphoSite, SIGNOR, phosphoELM; PMID 8253806]
45. LRP6: Ser1490 [PhosphoSite]; Thr1493 [PhosphoSite, SIGNOR; PMID 16341017]; Thr1572 [PhosphoSite]; Ser1607 [PhosphoSite]
46. MALT1: Ser573 [PhosphoSite]
47. MDM4: Ser289 [PhosphoSite, SIGNOR, Sparser; PMID 23028042, 29793495, 30689920, 31462704, 33918307]
48. MYC: Ser67 [PhosphoSite]; Ser252 [PhosphoSite, RLIMS-P, Sparser; PMID 22025562, 29793495]
49. NFAT5: Ser158 [PhosphoSite]; Ser176 [PhosphoSite]
50. NFATC3: Ser165 [PhosphoSite]; Ser177 [PhosphoSite]; Ser180 [PhosphoSite]; Ser181 [PhosphoSite]; Ser184 [PhosphoSite]; Ser186 [PhosphoSite]; Thr204 [HPRD, KEA, PhosphoSite, SIGNOR, phosphoELM; PMID 9630228]; Ser207 [HPRD, KEA, PhosphoSite, SIGNOR, phosphoELM; PMID 9630228]; Thr210 [HPRD, KEA, PhosphoSite, SIGNOR, phosphoELM; PMID 9630228]; Ser211 [HPRD, KEA, PhosphoSite, SIGNOR, phosphoELM; PMID 9630228]; Ser215 [HPRD, KEA, PhosphoSite, SIGNOR, phosphoELM; PMID 9630228]
51. OSBP2: Ser762 [PhosphoSite]; Ser763 [PhosphoSite]; Ser766 [PhosphoSite]; Ser768 [PhosphoSite]
52. PHLPP1: Ser1359 [PhosphoSite, SIGNOR; PMID 19797085]; Thr1363 [PhosphoSite, SIGNOR; PMID 19797085]; Ser1379 [PhosphoSite]; Ser1381 [PhosphoSite]
53. PRH1: Ser24 [PhosphoSite]; Ser38 [PhosphoSite]
54. PRKN: Ser101 [KEA, PhosphoNetworks, PhosphoSite, phosphoELM; PMID 15557340]; Ser378 [KEA, PhosphoSite, phosphoELM; PMID 15557340]
55. PSEN2: Ser7 [HPRD, KEA, PhosphoSite, SIGNOR, phosphoELM; PMID 8972483]; Ser9 [HPRD, KEA, PhosphoSite, SIGNOR, phosphoELM; PMID 8972483]; Ser19 [HPRD, KEA, PhosphoSite, SIGNOR, phosphoELM; PMID 20068231, 8972483]
56. RAPGEF2: Ser1244 [PhosphoSite, SIGNOR; PMID 24290981]; Ser1248 [PhosphoSite, SIGNOR; PMID 24290981]
57. RELA: Ser316 [PhosphoSite, SIGNOR; PMID 26082493]
58. RHOB: Ser185 [PhosphoSite, SIGNOR; PMID 18590726]
59. RORA: Ser100 [PhosphoSite]
60. SLC18A2: Ser511 [HPRD, KEA, PhosphoSite, SIGNOR, phosphoELM; PMID 18088087, 9045708]; Ser513 [KEA, SIGNOR; PMID 9045708]
61. SLC4A1: Tyr8 [KEA; PMID 10942405, 1998697, 2065070]; Tyr21 [KEA; PMID 10942405, 1998697, 2065070]; Ser29 [KEA; PMID 1998697, 91152059]; Thr39 [KEA; PMID 1998697]; Thr42 [HPRD, KEA, PhosphoSite, phosphoELM; PMID 1998697, 9108423]; Thr44 [KEA; PMID 1998697]; Tyr46 [KEA; PMID 1998697, 91152059]; Thr48 [KEA; PMID 1998697]; Thr49 [KEA; PMID 1998697]; Ser50 [KEA; PMID 1998697, 91152059]; Thr54 [KEA; PMID 1998697]; Ser303 [KEA, PhosphoNetworks, PhosphoSite, phosphoELM; PMID 9108423]
62. SNCA: Ser87 [PhosphoSite, SIGNOR; PMID 10617630]; Ser129 [HPRD, KEA, PhosphoSite, SIGNOR, Sparser, phosphoELM; PMID 10617630, 10852916, 11813001, 24860424, 25009465]
63. SQSTM1: Ser349 [PhosphoSite, SIGNOR; PMID 37723657]
64. SRPK2: Ser497 [PhosphoSite, SIGNOR; PMID 29153836]
65. TARDBP: Ser2 [PhosphoSite]; Tyr4 [PhosphoSite]; Thr25 [PhosphoSite]; Thr88 [HPRD, PhosphoSite]; Ser91 [HPRD, PhosphoSite, phosphoELM]; Ser92 [HPRD, PhosphoSite, phosphoELM]; Thr116 [PhosphoSite]; Ser183 [PhosphoSite]; Ser242 [PhosphoSite]; Ser254 [PhosphoSite]; Ser273 [PhosphoSite]; Ser292 [PhosphoSite]; Ser305 [PhosphoSite]; Ser342 [PhosphoSite]; Ser347 [PhosphoSite]; Ser350 [PhosphoSite]; Ser369 [PhosphoSite]; Ser375 [PhosphoSite]; Ser377 [PhosphoSite]; Ser379 [PhosphoSite]; Ser387 [PhosphoSite]; Ser389 [PhosphoSite]; Ser393 [PhosphoSite]; Ser395 [PhosphoSite]; Ser403 [PhosphoSite]; Ser404 [PhosphoSite]; Ser407 [PhosphoSite]; Ser409 [PhosphoSite]; Ser410 [PhosphoSite]
66. TIAM1: Ser329 [PhosphoSite, SIGNOR; PMID 25124033]
67. TNF: Ser2 [KEA; PMID 8597870]
68. TNK2: Tyr284 [KEA; PMID 14506255]
69. TP53: Ser6 [HPRD, KEA, PhosphoSite; PMID 9765199]; Ser9 [HPRD, KEA, PhosphoSite, phosphoELM; PMID 11875057, 9765199]; Thr18 [HPRD, KEA, NCI-PID, PhosphoSite, phosphoELM; PMID 10606744, 10673501, 10747897, 10951572, 11551930, 11709713, 11883897, 10734067]; Ser20 [HPRD, PhosphoSite, SIGNOR, Sparser, phosphoELM; PMID 20041275, 29793495]; Ser37 [PhosphoSite]
70. TUT1: Ser6 [PhosphoSite, RLIMS-P; PMID 26138484]
71. UVRAG: Ser522 [PhosphoSite]
72. VHL: Ser72 [PhosphoSite]
73. YBX1: Ser176 [PhosphoSite]
74. YWHAQ: Ser232 [HPRD, KEA, PhosphoSite, SIGNOR, phosphoELM; PMID 18669648, 18691976, 19415658, 19664995, 20068231, 9360956, 16045749, 17081983, 98030561]
75. YWHAZ: Thr232 [HPRD, KEA, PhosphoSite, SIGNOR, phosphoELM; PMID 18077418, 18452278, 18691976, 19415658, 19651622, 20068231, 9360956, 16045749, 17081983]
76. ZRANB1: Thr35 [PhosphoSite, REACH, SIGNOR, Sparser; PMID 30686098]; Ser209 [PhosphoSite, REACH, SIGNOR, Sparser; PMID 30686098]

Enzyme: CSNK1A1
Protein name: Casein kinase I isoform alpha